Curated chemical-gene interactions, Comparative Toxicogenomics Database
Organism: Homo sapiens

The compound results in increased activity of protein:
- CASP3 (PMID 20632440)

The compound results in increased expression of protein:
- JUN (PMID 20632440)

Interactions in context:
- 2-chloro-5-nitrobenzanilide inhibits the reaction [the compound results in increased activity of CASP3 protein] (PMID 20632440)
- Acetylcysteine inhibits the reaction [the compound results in increased activity of CASP3 protein] (PMID 20632440)
- benzoylcarbonyl-aspartyl-glutamyl-valyl-aspartyl-fluoromethyl ketone inhibits the reaction [the compound results in increased activity of CASP3 protein] (PMID 20632440)
- pyrazolanthrone inhibits the reaction [the compound results in increased activity of CASP3 protein] (PMID 20632440)
- Acetylcysteine inhibits the reaction [the compound results in increased expression of JUN protein] (PMID 20632440)
- pyrazolanthrone inhibits the reaction [the compound results in increased expression of JUN protein] (PMID 20632440)
- the compound results in increased phosphorylation of and results in increased activity of MAPK8 protein (PMID 20632440)
- Acetylcysteine inhibits the reaction [the compound results in increased phosphorylation of and results in increased activity of MAPK8 protein] (PMID 20632440)
- pyrazolanthrone inhibits the reaction [the compound results in increased phosphorylation of and results in increased activity of MAPK8 protein] (PMID 20632440)

Effects on cell and tissue processes:
- the compound results in increased apoptotic DNA fragmentation, in Hep G2 Cells (PMID 20632440)
- the compound results in decreased cell cycle, in Hep G2 Cells (PMID 20632440)
- the compound results in decreased cell cycle, in Hepatocytes, Cell Line, Tumor (PMID 20632440)
- 2-chloro-5-nitrobenzanilide inhibits the reaction [the compound results in increased cell death], in Hep G2 Cells (PMID 20632440)
- the compound results in increased cell death, in Hep G2 Cells (PMID 20632440)
- Acetylcysteine inhibits the reaction [the compound results in increased cell death], in Hep G2 Cells (PMID 20632440)
- pyrazolanthrone inhibits the reaction [the compound results in increased cell death], in Hep G2 Cells (PMID 20632440)
- the compound results in increased response to oxidative stress, in Hep G2 Cells (PMID 20632440)

Compound: 8-bromo-7-methoxychrysin (MeSH C552860)
